Enzyme: mos
Organism: Xenopus laevis
Source: iPTMnet
Note: the organism is that of the substrates

Substrates (phosphorylation sites) (1):
- mos.L (MOS proto-oncogene, serine/threonine kinase L homeolog): S3 (RLIMS-P); PMID 1321032, 7651390
